Ortholog: gamma-interferon-inducible protein 16
KEGG ortholog K20914
Symbol: IFI16

Pathways:
  NOD-like receptor signaling pathway (map04621)
  Cytosolic DNA-sensing pathway (map04623)

Genes in model organisms:
  Homo sapiens (human): IFI16
  Mus musculus (house mouse): Ifi204

Cross-references:
  GO: 0000978

References:
  Xin H et al. Role of IFI 16, a member of the interferon-inducible p200-protein family, in prostate epithelial cellular senescence. Oncogene 22:4831-40 (2003) doi:10.1038/sj.onc.1206754
